Organism: Pseudomonas paraeruginosa PA7
EC: 4.2.1.17; 5.1.2.3; 5.3.3.8; 1.1.1.35

Function
Involved in the aerobic and anaerobic degradation of long-chain fatty acids via beta-oxidation cycle. Catalyzes the formation of 3-oxoacyl-CoA from enoyl-CoA via L-3-hydroxyacyl-CoA. It can also use D-3-hydroxyacyl-CoA and cis-3-enoyl-CoA as substrate.

Reactions catalysed
L-Carnitinyl-CoA => Crotonobetainyl-CoA + Water

Enzyme or complex: crotonobetainyl-CoA hydratase (Fatty acid oxidation complex subunit alpha, fadB, UniProt A6V382)